Complex: Ubiquitin E3 ligase (ASB6, TCEB1, TCEB2, CUL5, RNF7)
Species: Homo sapiens
Database: CORUM
Description: Ubiquitin E3 ligases covalently attach ubiquitin to a lysine residue on a target protein. Polyubiquitination marks proteins for degradation by the proteasome. The presence of Elongin BC was predicted by the authors but has not been shown experimentally.
Synonyms: Asb6-Elongin BC-Cul5-Rbx2 complex
Functions: protein binding; ubiquitin-dependent protein catabolic process; protein ubiquitination
Purification: cosedimentation in solution
Reference: PMID 16325183

Subunits (5):
- CUL5 (cullin 5): Cullin-5
- ELOC (elongin C): Elongin-C
- ASB6 (ankyrin repeat and SOCS box containing 6): Ankyrin repeat and SOCS box protein 6
- RNF7 (ring finger protein 7): RING-box protein 2
- ELOB (elongin B): Elongin-B
